Pathway: glycerol degradation via glycerol kinase pathway
Organism: Corynebacterium glutamicum (strain ATCC 13032 / DSM 20300 / JCM 1318 / BCRC 11384 / CCUG 27702 / LMG 3730 / NBRC 12168 / NCIMB 10025 / NRRL B-2784 / 534)

Class: Polyol metabolism

Sub-pathway: sn-glycerol 3-phosphate from glycerol
Step 1 of 1: Glycerol kinase, gene glpK (Cgl2890), UniProt Q8NLP9, EC 2.7.1.30
  glycerol + ATP = sn-glycerol 3-phosphate + ADP + H(+) [RHEA:21644]
  Regulation: Inhibited by fructose 1,6-bisphosphate (FBP).
  Function: Key enzyme in the regulation of glycerol uptake and metabolism. Catalyzes the phosphorylation of glycerol to yield sn-glycerol 3-phosphate.
  Evidence for the pathway: by sequence model
